Pathway figure: FSH and ovarian cancer
Paper: Roles of follicle stimulating hormone and its receptor in human metabolic diseases and cancer. Di Sun, et al. Am J Transl Res. 2020;12(7):3116-3132. PMC7407683, F5
Automatic matches of the figure's words to Homo sapiens gene names (unchecked): TRPC3, PTEN, HIF1A, CCND1, SOX2, NANOG

Caption: FSH and ovarian cancer. FSH stimulates ovarian stem cells and very small non-embryonic like stem cells, they are associated with neo-oogenesis and primordial follicle assembly in normal ovary. However, over-expressed FSH in ovarian cancer accelerates and exaggerates this process which leads to ovarian cancer cell proliferation. Additionally, OCT4 cancer stem cells signaling pathway are found stimulated in ovarian cancer, suggesting it involves in ovarian cancer cell proliferation. TRPC3 relays the signal from FSH to PI3K/Akt and its downstream target: snail, which is responsible for EMT. Meanwhile, PI3K/Akt degrades HIF-1α by stimulating Gankyrin. Gankyrin stimulates PI3K/Akt by modulating PTEN, consisting of positive feedback of PI3K/Akt signaling pathway. Furthermore, FSH interacts with ROS, leading to the upregulation of Nrf2 and HIF-1α, and in turn upregualtes VEGF level, which is associated with angiogenesis.
